MHC-II
Organism: Homo sapiens
Source: CellChatDB, pathway

Members (15):
CD4, HLA-DMA, HLA-DMB, HLA-DOA, HLA-DOB, HLA-DPA1, HLA-DPB1, HLA-DQA1, HLA-DQA2, HLA-DQB1, HLA-DRA, HLA-DRB1, HLA-DRB3, HLA-DRB4, HLA-DRB5